Pathway: dTMP biosynthesis via salvage pathway
Organism: Salmonella newport (strain SL254)

Class: Pyrimidine metabolism

Sub-pathway: dTMP from thymine
Step 1 of 2: Thymidine phosphorylase, gene deoA (SNSL254_A4924), UniProt B4T4H1, EC 2.4.2.4
  thymidine + phosphate = 2-deoxy-alpha-D-ribose 1-phosphate + thymine [RHEA:16037]
  Evidence for the pathway: by sequence model
